A KEGG ortholog group

Diseases
* Congenital muscular dystrophies (CMD/MDC) (H00590)
* Spinal muscular atrophy with congenital bone fractures (H02238)

Functional classification
* KEGG Orthology (KO) > Brite Hierarchies > Protein families: genetic information processing > Chromosome and associated proteins
* Chromosome and associated proteins > Eukaryotic type > Histone modification proteins > HDAC complexes > Other HDAC associated proteins

The ortholog described above: activating signal cointegrator 1
KEGG ortholog K23398
Symbol: TRIP4

Genes in model organisms
* Homo sapiens (human): TRIP4
* Mus musculus (house mouse): Trip4
* Drosophila melanogaster (fruit fly): CG11710
* Caenorhabditis elegans (nematode): trip-4
* Arabidopsis thaliana (thale cress): AT2G20410, AT3G47610
* Rattus norvegicus (rat): Trip4
* Danio rerio (zebrafish): trip4
* Oryza sativa japonica (Japanese rice): 4347045, 9270211

Cross-references
* GO: 0030331 0035035 0016922

References
* Kim HJ et al. Activating signal cointegrator 1, a novel transcription coactivator of nuclear receptors, and its cytosolic localization under conditions of serum deprivation. Mol Cell Biol 19:6323-32 (1999) doi:10.1128/mcb.19.9.6323
